Pathway figure: Osteoprotegerin rich tumor microenvironment: implications in breast cancer
Paper: Osteoprotegerin rich tumor microenvironment: implications in breast cancer. Sudeshna Goswami, et al. Oncotarget. 2016 Jul 5;7(27):42777-42791. PMC5173171, F2
Text mining of the figure suggests these Mus musculus genes: ras, Ctnnb1, Fasn

Caption: OPG can bind to various cell surface receptors such as Syndecan-1, membranous RANKL, and αVβ5 integrin in order to trigger different cell survival pathways particularly, ERK, PI-3K/Akt pathway which results in expression of various cell survival favorable genes. Simultaneously, stable β-catenin of the canonical Wnt/β-catenin pathway, which is turned on in the majority of cancer cells, translocate to nucleus and turns on OPG gene expression. The OPG gets secreted out of the cell in the microenvironment, and can exert its paracrine and autocrine effects. The released OPG can affect the nearby healthy cells thus driving them towards tumorigenesis. The released OPG can also exert autocrine effects on the cancer cells by binding to cell surface receptors. The binding of OPG turns on the vicious cell survival signaling in cancer cells thus favoring their growth, proliferation, survival, angiogenesis [].
